Complex: Peptide ABC transporter complex
Organism: Escherichia coli K-12
Complex Portal accession: CPX-4362
Assembly: Heteropentamer

Probable high affinity peptide transporter. Member of the ATP-binding cassette (ABC) superfamily of transporters, prokaryote-type (PK-type) subfamily. Imports Microcin C (McC), a peptide-nucleotide antibiotic, which targets aspartyl-tRNA synthetase (P21889). Analogues require a minimal peptide chain length of 6 amino acids and the presence of an N-terminal formyl-methionyl-arginyl sequence for uptake.

Properties: ATP-binding cassette (ABC) transporters are integral membrane proteins that actively transport molecules across the lipid membrane against a concentration gradient, using the energy derived from the hydrolysis of ATP. ABC transporters are composed of two transmembrane domains (TMDs) which are the integral membrane proteins and two nucleotide binding domain (NBDs) proteins associated with the TMDs on one side of the membrane. The TMDs form the transport channel and consist of several membrane-spanning alpha-helices. The NBDs bind and hydrolyse ATP. ATP binding induces conformational changes in the NBDs, forcing them into closer contact and forming the characteristic nucleotide sandwich dimer. This then causes a conformational change in the TMDs which results in the opening of the transport channel. The PK-type ABC transporters are importers that require additional periplasmic binding proteins to recruit substrates from the extracellular space and deliver them to the core transporter. Typically each component in PK-type ABC transporters is a separate protein, arising from an individual gene in an operon coding for the complete transporter.

Gene Ontology: ATPase-coupled transmembrane transporter activity (GO:0042626); microcin transmembrane transporter activity (GO:0015638); ATP binding (GO:0005524); peptide binding (GO:0042277); peptide transport (GO:0015833); microcin transport (GO:0042884); ATP-binding cassette (ABC) transporter complex, substrate-binding subunit-containing (GO:0055052); membrane (GO:0016020)

Components:
yejB (Oligopeptide transport system permease protein YejB, UniProt P0AFU0), 1 copy
yejA (Oligopeptide-binding protein YejA, UniProt P33913), 1 copy
yejE (Oligopeptide transport system permease protein YejE, UniProt P33915), 1 copy
yejF (Oligopeptide transport ATP-binding protein YejF, UniProt P33916), 2 copies

Ligands: Peptide (CHEBI:16670); Microcin C (CHEBI:82754)
EC: 3.6.3
Evidence: biological system reconstruction evidence based on inference from background scientific knowledge used in manual assertion (ECO:0005547)
References: PMID 18634750, PMID 17873039, PMID 21602342